Pcdh8 (MGI:MGI:1306800)
GO-CAM causal activity model. Organism: Mus musculus.

Annotated activities:
- Pcdh8 acts causally upstream of or within morphogenesis of embryonic epithelium [mutant phenotype: PMID 12591245]
- Pcdh8 acts causally upstream of or within somitogenesis [mutant phenotype: PMID 12591245]
Other statements:
- Pcdh8 (located in plasma membrane) [sequence similarity: PMID 9787079]